Wu2010 - Rheumatoid arthritis map layout updated (BioModels MODEL2302140001) (part 1 of 4)

Publication: doi:10.1371/journal.pone.0010137

Compartments: default (size 1); Cytosol (size 1); Membrane (size 1); nucleus (size 1); Mitochondrion (size 1); endoplasmic reticulum (size 1); Golgi apparatus (size 1); c10 (size 1)

Species
- ABL1: symbol s858; protein; in Membrane; initial 0. http://www.ncbi.nlm.nih.gov/pubmed/17134501 PMID: 17134501
- ACTB: symbol s1097; protein; in Membrane; initial 0. http://www.ncbi.nlm.nih.gov/pubmed/19563633 PMID: 19563633
- ACTC1: symbol s1173; protein; in Membrane; initial 0
- ADM [c10]: symbol s227; rna; initial 0
- ADM [c10]: symbol s226; gene; initial 0. http://www.ncbi.nlm.nih.gov/pubmed/18454843 PMID: 18454843
- ADRBK2: symbol s746; protein; in Membrane; initial 0
- AKT2 (phosphorylated) [Membrane]: symbol s1241; protein; initial 0. http://www.ncbi.nlm.nih.gov/pubmed/19290479 PMID: 19290479
- AKT2 [Membrane]: symbol s1240; protein; initial 0. http://www.ncbi.nlm.nih.gov/pubmed/19290479 PMID: 19290479
- ARHGDIB: symbol s748; protein; in Membrane; initial 0. http://www.ncbi.nlm.nih.gov/pubmed/17652167 PMID: 17652167 http://www.ncbi.nlm.nih.gov/pubmed/15479887 PMID: 15479887 http://www.ncbi.nlm.nih.gov/pubmed/19563633 PMID: 19563633 http://www.ncbi.nlm.nih.gov/pubmed/12905466 PMID: 12905466
- ARHGEF1: symbol s749; protein; in Membrane; initial 0. http://www.ncbi.nlm.nih.gov/pubmed/17515956 PMID: 17515956
- ARHGEF2: symbol s474; protein; in Membrane; initial 0. http://www.ncbi.nlm.nih.gov/pubmed/17515956 PMID: 17515956 http://www.ncbi.nlm.nih.gov/pubmed/19290479 PMID: 19290479
- Actin Based Motility: symbol s401; phenotype; in Membrane; initial 0
- Apoptosis [Membrane]: symbol s1137; phenotype; initial 0
- Apoptosis [nucleus]: symbol s1002; phenotype; initial 0
- BAD (phosphorylated) [Membrane]: symbol s1148; protein; initial 0. http://www.ncbi.nlm.nih.gov/pubmed/19290479 PMID: 19290479
- BAD [Membrane]: symbol s1143; protein; initial 0. http://www.ncbi.nlm.nih.gov/pubmed/19290479 PMID: 19290479
- BAD/S100A10: symbol s1144; complex; in Membrane; initial 0. http://www.ncbi.nlm.nih.gov/pubmed/19290479 PMID: 19290479
- BAX [c10]: symbol s713; rna; initial 0. http://www.ncbi.nlm.nih.gov/pubmed/19290479 PMID: 19290479
- BAX [c10]: symbol s712; gene; initial 0. http://www.ncbi.nlm.nih.gov/pubmed/19290479 PMID: 19290479
- BCL2 (phosphorylated) [Membrane]: symbol s756; protein; initial 0. http://www.ncbi.nlm.nih.gov/pubmed/17665400 PMID: 17665400 http://www.ncbi.nlm.nih.gov/pubmed/17515956 PMID: 17515956 http://www.ncbi.nlm.nih.gov/pubmed/19290479 PMID: 19290479
- BCL2 [Membrane]: symbol s753; protein; initial 0. http://www.ncbi.nlm.nih.gov/pubmed/17665400 PMID: 17665400 http://www.ncbi.nlm.nih.gov/pubmed/17515956 PMID: 17515956 http://www.ncbi.nlm.nih.gov/pubmed/19290479 PMID: 19290479
- BCL2A1 [c10]: symbol s333; rna; initial 0. http://www.ncbi.nlm.nih.gov/pubmed/18205922 PMID: 18205922 http://www.ncbi.nlm.nih.gov/pubmed/17134501 PMID: 17134501 http://www.ncbi.nlm.nih.gov/pubmed/19290479 PMID: 19290479
- BCL2A1 [c10]: symbol s332; gene; initial 0. http://www.ncbi.nlm.nih.gov/pubmed/18205922 PMID: 18205922 http://www.ncbi.nlm.nih.gov/pubmed/17134501 PMID: 17134501 http://www.ncbi.nlm.nih.gov/pubmed/19290479 PMID: 19290479
- BCL2L11 [c10]: symbol s701; rna; initial 0. http://www.ncbi.nlm.nih.gov/pubmed/18454843 PMID: 18454843 http://www.ncbi.nlm.nih.gov/pubmed/19290479 PMID: 19290479
- BCL2L11 [c10]: symbol s700; gene; initial 0. http://www.ncbi.nlm.nih.gov/pubmed/19290479 PMID: 19290479
- BTK [c10]: symbol s350; rna; initial 0. http://www.ncbi.nlm.nih.gov/pubmed/19342689 PMID: 19342689
- BTK [c10]: symbol s348; gene; initial 0. http://www.ncbi.nlm.nih.gov/pubmed/19342689 PMID: 19342689
- CALM1,3 (phosphorylated) [Membrane]: symbol s825; protein; initial 0. http://www.ncbi.nlm.nih.gov/pubmed/17134501 PMID: 17134501 http://www.ncbi.nlm.nih.gov/pubmed/17515956 PMID: 17515956 http://www.ncbi.nlm.nih.gov/pubmed/19710928 PMID: 19710928
- CALM1,3 [Membrane]: symbol s822; protein; initial 0. http://www.ncbi.nlm.nih.gov/pubmed/17134501 PMID: 17134501 http://www.ncbi.nlm.nih.gov/pubmed/17515956 PMID: 17515956 http://www.ncbi.nlm.nih.gov/pubmed/19710928 PMID: 19710928
- CASP8: symbol s131; protein; in Membrane; initial 0. KEGG
- CASP8AP2: symbol s389; protein; in Membrane; initial 0. http://www.ncbi.nlm.nih.gov/pubmed/19191904 PMID: 19191904
- CASP9 (phosphorylated) [Membrane]: symbol s832; protein; initial 0. http://www.ncbi.nlm.nih.gov/pubmed/17134501 PMID: 17134501
- CASP9 [Membrane]: symbol s831; protein; initial 0. http://www.ncbi.nlm.nih.gov/pubmed/17134501 PMID: 17134501
- CAV1: symbol s833; protein; in Membrane; initial 0. http://www.ncbi.nlm.nih.gov/pubmed/17134501 PMID: 17134501
- CCL4 [c10]: symbol s188; rna; initial 0. http://www.ncbi.nlm.nih.gov/pubmed/18454843 PMID: 18454843 http://www.ncbi.nlm.nih.gov/pubmed/17875202 PMID: 18454843
- CCL4 [c10]: symbol s187; gene; initial 0. http://www.ncbi.nlm.nih.gov/pubmed/18454843 PMID: 18454843 http://www.ncbi.nlm.nih.gov/pubmed/17875202 PMID: 17875202
- CCNA2: symbol s254; protein; in Membrane; initial 0. http://www.ncbi.nlm.nih.gov/pubmed/18281366 PMID: 18281366
- CCNB1/CDC2 [Membrane]: symbol s1183; complex; initial 0. KEGG http://www.genome.jp/kegg/pathway.html
- CCNB1/CDC2 [Membrane]: symbol s1182; complex; initial 0. KEGG http://www.genome.jp/kegg/pathway.html
- CCND1 [c10]: symbol s184; gene; initial 0
- CCND2: symbol s255; protein; in Membrane; initial 0. http://www.ncbi.nlm.nih.gov/pubmed/18281366 PMID: 18281366
- CCNH/CDK7: symbol s1184; complex; in Membrane; initial 0. http://www.ncbi.nlm.nih.gov/pubmed/18629129 PMID: 18629129 KEGG http://www.genome.jp/kegg/pathway.html
- CD14: symbol s1051; protein; in Membrane; initial 0. http://www.ncbi.nlm.nih.gov/pubmed/18452992 PMID: 18452992 http://www.ncbi.nlm.nih.gov/pubmed/12905466 PMID: 12905466
- CD19: symbol s770; protein; in Membrane; initial 0. http://www.ncbi.nlm.nih.gov/pubmed/17515956 PMID: 17515956
- CD28: symbol s977; protein; in Membrane; initial 0. http://www.ncbi.nlm.nih.gov/pubmed/18629129 PMID: 18629129
- CD3E: symbol s1022; protein; in Membrane; initial 0. http://www.ncbi.nlm.nih.gov/pubmed/17515956 PMID: 17515956 http://www.ncbi.nlm.nih.gov/pubmed/12905466 PMID: 12905466
- CDC25B,C: symbol s849; protein; in Membrane; initial 0. http://www.ncbi.nlm.nih.gov/pubmed/17134501 PMID: 17134501 CDC25B: http://www.ncbi.nlm.nih.gov/pubmed/17515956 PMID: 17515956
- CDKN1A: symbol s253; protein; in Membrane; initial 0. http://www.ncbi.nlm.nih.gov/pubmed/18281366 PMID: 18281366 http://www.ncbi.nlm.nih.gov/pubmed/19290479 PMID: 19290479
- CDKN1B (phosphorylated) [Membrane]: symbol s854; protein; initial 0. http://www.ncbi.nlm.nih.gov/pubmed/19563633 PMID: 19563633 http://www.ncbi.nlm.nih.gov/pubmed/19290479 PMID: 19290479
- CDKN1B [Membrane]: symbol s852; protein; initial 0. http://www.ncbi.nlm.nih.gov/pubmed/19563633 PMID: 19563633 http://www.ncbi.nlm.nih.gov/pubmed/19290479 PMID: 19290479
- CDKN1B [c10]: symbol s706; rna; initial 0. http://www.ncbi.nlm.nih.gov/pubmed/19563633 PMID: 19563633 http://www.ncbi.nlm.nih.gov/pubmed/19290479 PMID: 19290479
- CDKN1B [c10]: symbol s705; gene; initial 0. http://www.ncbi.nlm.nih.gov/pubmed/19563633 PMID: 19563633 http://www.ncbi.nlm.nih.gov/pubmed/19290479 PMID: 19290479
- COMP: symbol s993; protein; in default; initial 0. http://www.ncbi.nlm.nih.gov/pubmed/18205922 PMID: 18205922
- COX5A: symbol s855; protein; in Mitochondrion; initial 0. http://www.ncbi.nlm.nih.gov/pubmed/19563633 PMID: 19563633
- CREB1 (phosphorylated) [nucleus]: symbol s450; protein; initial 0. http://www.ncbi.nlm.nih.gov/pubmed/19290479 PMID: 19290479
- CREB1 [nucleus]: symbol s449; protein; initial 0. http://www.ncbi.nlm.nih.gov/pubmed/19290479 PMID: 19290479
- CRKL (phosphorylated) [Membrane]: symbol s857; protein; initial 0. http://www.ncbi.nlm.nih.gov/pubmed/19710928 PMID: 19710928
- CRKL [Membrane]: symbol s818; protein; initial 0. http://www.ncbi.nlm.nih.gov/pubmed/19710928 PMID: 19710928
- CROP [c10]: symbol s200; rna; initial 0. http://www.ncbi.nlm.nih.gov/pubmed/18454843 PMID: 18454843
- CROP [c10]: symbol s199; gene; initial 0. http://www.ncbi.nlm.nih.gov/pubmed/18454843 PMID: 18454843
- CSF2 [c10]: symbol s1123; rna; initial 0. http://www.ncbi.nlm.nih.gov/pubmed/18250114 PMID: 18250114 http://www.ncbi.nlm.nih.gov/pubmed/19290479 PMID: 19290479
- CSF2 [c10]: symbol s1122; gene; initial 0. http://www.ncbi.nlm.nih.gov/pubmed/18250114 PMID: 18250114 http://www.ncbi.nlm.nih.gov/pubmed/19290479 PMID: 19290479
- CSK: symbol s861; protein; in Membrane; initial 0. http://www.ncbi.nlm.nih.gov/pubmed/17515956 PMID: 17515956
- CTNND1 (phosphorylated) [Membrane]: symbol s981; protein; initial 0. http://www.ncbi.nlm.nih.gov/pubmed/18629129 PMID: 18629129
- CTNND1 [Membrane]: symbol s980; protein; initial 0. http://www.ncbi.nlm.nih.gov/pubmed/18629129 PMID: 18629129
- CXCL/IL8/PPBP: symbol s1201; complex; in Membrane; initial 0
- CXCL1-3 [c10]: symbol s186; rna; initial 0. http://www.ncbi.nlm.nih.gov/pubmed/18454843 PMID: 18454843 http://www.ncbi.nlm.nih.gov/pubmed/18205922 PMID: 18205922 http://www.ncbi.nlm.nih.gov/pubmed/17875202 PMID: 17875202 http://www.ncbi.nlm.nih.gov/pubmed/17652167 PMID: 17652167 http://www.ncbi.nlm.nih.gov/pubmed/17134501 PMID: 17134501 http://www.ncbi.nlm.nih.gov/pubmed/19290479 PMID: 19290479
- CXCL1-3 [c10]: symbol s185; gene; initial 0. http://www.ncbi.nlm.nih.gov/pubmed/18454843 PMID: 18454843 http://www.ncbi.nlm.nih.gov/pubmed/18205922 PMID: 18205922 http://www.ncbi.nlm.nih.gov/pubmed/17875202 PMID: 17875202 http://www.ncbi.nlm.nih.gov/pubmed/17652167 PMID: 17652167 http://www.ncbi.nlm.nih.gov/pubmed/17134501 PMID: 17134501 http://www.ncbi.nlm.nih.gov/pubmed/19290479 PMID: 19290479
- CXCL1-3, 5: symbol s265; protein; in default; initial 0. http://www.ncbi.nlm.nih.gov/pubmed/18454843 PMID: 18454843 http://www.ncbi.nlm.nih.gov/pubmed/18205922 PMID: 18205922 http://www.ncbi.nlm.nih.gov/pubmed/17875202 PMID: 17875202 http://www.ncbi.nlm.nih.gov/pubmed/17665400 PMID: 17665400 http://www.ncbi.nlm.nih.gov/pubmed/17652167 PMID: 17652167 http://www.ncbi.nlm.nih.gov/pubmed/17134501 PMID: 17134501 http://www.ncbi.nlm.nih.gov/pubmed/16817978 PMID: 16817978 http://www.ncbi.nlm.nih.gov/pubmed/19563633 PMID: 19563633 http://www.ncbi.nlm.nih.gov/pubmed/19290479 PMID: 19290479
- CXCR6: symbol s743; protein; in Membrane; initial 0. http://www.ncbi.nlm.nih.gov/pubmed/17875202 PMID: 17875202 http://www.ncbi.nlm.nih.gov/pubmed/17134501 PMID: 17134501
- CXCR6/ARRB1: symbol s1206; complex; in Membrane; initial 0
- Ca_super_2+: symbol s1133; ion; in Membrane; initial 0
- Cell Migration: symbol s403; phenotype; in Membrane; initial 0
- Cell Survival: symbol s755; phenotype; in Membrane; initial 0
- Cell cycle Progression: symbol s402; phenotype; in Membrane; initial 0
- Cell cycle progression: symbol s1003; phenotype; in nucleus; initial 0
- Cell growth: symbol s1006; phenotype; in Membrane; initial 0
- Cell growth, Differentiation, Morphogenesis: symbol s422; phenotype; in nucleus; initial 0
- Chemotactic effects: symbol s126; complex; in c10; initial 0
- Costimulatory molecule: symbol s122; complex; in c10; initial 0
- DAXX: symbol s865; protein; in Membrane; initial 0. http://www.ncbi.nlm.nih.gov/pubmed/17134501 PMID: 17134501
- DDIT3 (phosphorylated) [nucleus]: symbol s868; protein; initial 0. http://www.ncbi.nlm.nih.gov/pubmed/19710928 PMID: 19710928
- DDIT3 [nucleus]: symbol s866; protein; initial 0. http://www.ncbi.nlm.nih.gov/pubmed/19710928 PMID: 19710928
- DOCK2: symbol s1096; protein; in Membrane; initial 0. http://www.ncbi.nlm.nih.gov/pubmed/12905466 PMID: 12905466
- DOCK2/CRKL: symbol s1185; complex; in Membrane; initial 0. http://www.ncbi.nlm.nih.gov/pubmed/12905466 PMID: 12905466
- DUSP2 [c10]: symbol s217; rna; initial 0. http://www.ncbi.nlm.nih.gov/pubmed/18454843 PMID: 18454843
- DUSP2 [c10]: symbol s216; gene; initial 0. http://www.ncbi.nlm.nih.gov/pubmed/18454843 PMID: 18454843
- DUSP4: symbol s666; protein; in Membrane; initial 0. http://www.ncbi.nlm.nih.gov/pubmed/17568789 PMID: 17568789
- DYNLRB1: symbol s252; protein; in nucleus; initial 0. http://www.ncbi.nlm.nih.gov/pubmed/18383392 PMID: 18383392
- ECSIT : symbol s133; protein; in Membrane; initial 0. http://www.ncbi.nlm.nih.gov/pubmed/18452992 PMID: 18452992
- EGF: symbol s1080; protein; in default; initial 0. http://www.ncbi.nlm.nih.gov/pubmed/17134501 PMID: 17134501
- EGF/EGFR: symbol s1216; complex; in Membrane; initial 0
- EGFR: symbol s1081; protein; in Membrane; initial 0. http://www.ncbi.nlm.nih.gov/pubmed/17134501 PMID: 17134501 http://www.ncbi.nlm.nih.gov/pubmed/19563633 PMID: 19563633
- ELK1 (phosphorylated) [nucleus]: symbol s872; protein; initial 0. http://www.ncbi.nlm.nih.gov/pubmed/18452992 PMID: 18452992 http://www.ncbi.nlm.nih.gov/pubmed/17134501 PMID: 17134501
- ELK1 [nucleus]: symbol s871; protein; initial 0. http://www.ncbi.nlm.nih.gov/pubmed/18452992 PMID: 18452992 http://www.ncbi.nlm.nih.gov/pubmed/17134501 PMID: 17134501
- EMT: symbol s400; phenotype; in Membrane; initial 0
- EPHA4: symbol s873; protein; in Membrane; initial 0. http://www.ncbi.nlm.nih.gov/pubmed/17134501 PMID: 17134501
- EPHB3: symbol s874; protein; in Membrane; initial 0. http://www.ncbi.nlm.nih.gov/pubmed/17134501 PMID: 17134501 http://www.ncbi.nlm.nih.gov/pubmed/19290479 PMID: 19290479
- ETS1: symbol s875; protein; in nucleus; initial 0. http://www.ncbi.nlm.nih.gov/pubmed/17134501 PMID: 17134501 http://www.ncbi.nlm.nih.gov/pubmed/19710928 PMID: 19710928
- F11R/MLLT4/CGN: symbol s1243; complex; in Membrane; initial 0. http://www.ncbi.nlm.nih.gov/pubmed/19290479 PMID: 19290479
- F5/F10: symbol s1220; complex; in Membrane; initial 0
- FADD: symbol s130; protein; in Membrane; initial 0. http://www.ncbi.nlm.nih.gov/pubmed/18452992 PMID: 18452992 http://www.ncbi.nlm.nih.gov/pubmed/19191904 PMID: 19191904 http://www.ncbi.nlm.nih.gov/pubmed/19290479 PMID: 19290479
- FASLG [c10]: symbol s703; rna; initial 0
- FASLG [c10]: symbol s702; gene; initial 0
- FGF1: symbol s1028; protein; in default; initial 0. http://www.ncbi.nlm.nih.gov/pubmed/18205922 PMID: 18205922
- FGF1/FGFR1: symbol s1199; complex; in Membrane; initial 0
- FGFR1: symbol s1029; protein; in Membrane; initial 0. http://www.ncbi.nlm.nih.gov/pubmed/17134501 PMID: 17134501
- FN1: symbol s1074; protein; in default; initial 0. http://www.ncbi.nlm.nih.gov/pubmed/17134501 PMID: 17134501 http://www.ncbi.nlm.nih.gov/pubmed/17911418 PMID: 17911418
- FN1/ITGAV: symbol s1212; complex; in Membrane; initial 0. http://www.ncbi.nlm.nih.gov/pubmed/17911418 PMID: 17911418
- FOS: symbol s325; protein; in Membrane; initial 0. http://www.ncbi.nlm.nih.gov/pubmed/18452992 PMID: 18452992 http://www.ncbi.nlm.nih.gov/pubmed/15496955 PMID: 15496955 http://www.ncbi.nlm.nih.gov/pubmed/17515956 PMID: 17515956 http://www.ncbi.nlm.nih.gov/pubmed/12905466 PMID: 12905466 http://www.ncbi.nlm.nih.gov/pubmed/19290479 PMID: 19290479
- FOXO1 (phosphorylated) [nucleus]: symbol s699; protein; initial 0. http://www.ncbi.nlm.nih.gov/pubmed/17134501 PMID: 17134501 http://www.ncbi.nlm.nih.gov/pubmed/19290479 PMID: 19290479
- FOXO1 (phosphorylated) [Membrane]: symbol s698; protein; initial 0. http://www.ncbi.nlm.nih.gov/pubmed/17134501 PMID: 17134501 http://www.ncbi.nlm.nih.gov/pubmed/19290479 PMID: 19290479
- FOXO1 [Membrane]: symbol s697; protein; initial 0. http://www.ncbi.nlm.nih.gov/pubmed/17134501 PMID: 17134501 http://www.ncbi.nlm.nih.gov/pubmed/19290479 PMID: 19290479
- FOXO3 (phosphorylated) [Membrane]: symbol s880; protein; initial 0. http://www.ncbi.nlm.nih.gov/pubmed/18454843 PMID: 18454843 http://www.ncbi.nlm.nih.gov/pubmed/19563633 PMID: 19563633 http://www.ncbi.nlm.nih.gov/pubmed/19290479 PMID: 19290479
- FOXO3 [Membrane]: symbol s879; protein; initial 0. http://www.ncbi.nlm.nih.gov/pubmed/18454843 PMID: 18454843 http://www.ncbi.nlm.nih.gov/pubmed/19563633 PMID: 19563633 http://www.ncbi.nlm.nih.gov/pubmed/19290479 PMID: 19290479
- FYN: symbol s814; protein; in Membrane; initial 0. http://www.ncbi.nlm.nih.gov/pubmed/17134501 PMID: 17134501
- FYN/CD3E: symbol s1186; complex; in Membrane; initial 0
- GAB1: symbol s380; protein; in Membrane; initial 0. http://www.ncbi.nlm.nih.gov/pubmed/19290479 PMID: 19290479
- GAB2 (phosphorylated) [Membrane]: symbol s996; protein; initial 0
- GAB2 [Membrane]: symbol s995; protein; initial 0
- GNAI3: symbol s1114; protein; in Membrane; initial 0. http://www.ncbi.nlm.nih.gov/pubmed/17911418 PMID: 17911418
- GNB1: symbol s881; protein; in Membrane; initial 0. http://www.ncbi.nlm.nih.gov/pubmed/19710928 PMID: 19710928
- GRB2: symbol s378; protein; in Membrane; initial 0. http://www.ncbi.nlm.nih.gov/pubmed/19290479 PMID: 19290479
- GRB2/BLNK: symbol s1198; complex; in Membrane; initial 0. http://www.ncbi.nlm.nih.gov/pubmed/19290479 PMID: 19290479
- GRLF1 (phosphorylated) [Membrane]: symbol s1100; protein; initial 0. http://www.ncbi.nlm.nih.gov/pubmed/19563633 PMID: 19563633
- GRLF1 [Membrane]: symbol s1098; protein; initial 0. http://www.ncbi.nlm.nih.gov/pubmed/19563633 PMID: 19563633
- HCST: symbol s1042; protein; in Membrane; initial 0. http://www.ncbi.nlm.nih.gov/pubmed/17134501 PMID: 17134501
- HK3: symbol s808; protein; in Membrane; initial 0. http://www.ncbi.nlm.nih.gov/pubmed/17515956 PMID: 17515956 http://www.ncbi.nlm.nih.gov/pubmed/19710928 PMID: 19710928
- H_sub_2_endsub_O_sub_2: symbol s1135; simple molecule; in Membrane; initial 0
- ICAM/ITGB2/ITGAL: symbol s1211; complex; in Membrane; initial 0
- ICAM1 [default]: symbol s1067; protein; initial 0. http://www.ncbi.nlm.nih.gov/pubmed/18454843 PMID: 18454843 http://www.ncbi.nlm.nih.gov/pubmed/17568789 PMID: 17568789
- ICAM1 [c10]: symbol s192; rna; initial 0. http://www.ncbi.nlm.nih.gov/pubmed/18454843 PMID: 18454843 http://www.ncbi.nlm.nih.gov/pubmed/17568789 PMID: 17568789
- ICAM1 [c10]: symbol s191; gene; initial 0. http://www.ncbi.nlm.nih.gov/pubmed/18454843 PMID: 18454843 http://www.ncbi.nlm.nih.gov/pubmed/18281366 PMID: 18281366 http://www.ncbi.nlm.nih.gov/pubmed/17568789 PMID: 17568789
- ICAM2,3: symbol s886; protein; in default; initial 0. http://www.ncbi.nlm.nih.gov/pubmed/17134501 PMID: 17134501 http://www.ncbi.nlm.nih.gov/pubmed/17515956 PMID: 17515956 http://www.ncbi.nlm.nih.gov/pubmed/12905466 PMID: 12905466
- IGF1 [default]: symbol s1120; protein; initial 0
- IGF1 [Membrane]: symbol s997; protein; initial 0
- IGF1/IGF1R: symbol s1200; complex; in Membrane; initial 0. http://www.ncbi.nlm.nih.gov/pubmed/17911418 PMID: 17911418
- IGF1R: symbol s1117; protein; in Membrane; initial 0. http://www.ncbi.nlm.nih.gov/pubmed/17911418 PMID: 17911418
- IGFBP3: symbol s998; protein; in Membrane; initial 0
- IKBKE: symbol s109; protein; in Membrane; initial 0. http://www.ncbi.nlm.nih.gov/pubmed/18452992 PMID: 18452992 http://www.ncbi.nlm.nih.gov/pubmed/17515956 PMID: 17515956
- IKK [Membrane]: symbol s312; complex; initial 0
- IKK [Membrane]: symbol s140; complex; initial 0
- IL18 [c10]: symbol s1248; rna; initial 0. http://www.ncbi.nlm.nih.gov/pubmed/18281366 PMID: 18281366 http://www.ncbi.nlm.nih.gov/pubmed/19563633 PMID: 19563633 http://www.ncbi.nlm.nih.gov/pubmed/19342689 PMID: 19342689
- IL18 [c10]: symbol s1247; gene; initial 0. http://www.ncbi.nlm.nih.gov/pubmed/18281366 PMID: 18281366 http://www.ncbi.nlm.nih.gov/pubmed/19563633 PMID: 19563633 http://www.ncbi.nlm.nih.gov/pubmed/19342689 PMID: 19342689
- IL1A: symbol s600; protein; in default; initial 0. http://www.ncbi.nlm.nih.gov/pubmed/18629129 PMID: 18629129 http://www.ncbi.nlm.nih.gov/pubmed/18383392 PMID: 18383392 http://www.ncbi.nlm.nih.gov/pubmed/19290479 PMID: 19290479
- IL1A/IL1R1: symbol s1213; complex; in Membrane; initial 0. http://www.ncbi.nlm.nih.gov/pubmed/19290479 PMID: 19290479
- IL1B: symbol s222; rna; in c10; initial 0. http://www.ncbi.nlm.nih.gov/pubmed/18454843 PMID: 18454843 http://www.ncbi.nlm.nih.gov/pubmed/18383392 PMID: 18383392 http://www.ncbi.nlm.nih.gov/pubmed/17652167 PMID: 17652167
- IL1R1: symbol s894; protein; in Membrane; initial 0. http://www.ncbi.nlm.nih.gov/pubmed/19563633 PMID: 19563633
- IL1RN [c10]: symbol s204; rna; initial 0. http://www.ncbi.nlm.nih.gov/pubmed/18454843 PMID: 18454843 http://www.ncbi.nlm.nih.gov/pubmed/18281366 PMID: 18281366 http://www.ncbi.nlm.nih.gov/pubmed/18205922 PMID: 18205922 http://www.ncbi.nlm.nih.gov/pubmed/17134501 PMID: 17134501
- IL1RN [c10]: symbol s203; gene; initial 0. http://www.ncbi.nlm.nih.gov/pubmed/18454843 PMID: 18454843 http://www.ncbi.nlm.nih.gov/pubmed/18281366 PMID: 18281366 http://www.ncbi.nlm.nih.gov/pubmed/18205922 PMID: 18205922 http://www.ncbi.nlm.nih.gov/pubmed/17134501 PMID: 17134501
- IL6: symbol s196; rna; in c10; initial 0. http://www.ncbi.nlm.nih.gov/pubmed/18454843 PMID: 18454843 http://www.ncbi.nlm.nih.gov/pubmed/18281366 PMID: 18281366 http://www.ncbi.nlm.nih.gov/pubmed/18205922 PMID: 18205922 http://www.ncbi.nlm.nih.gov/pubmed/17652167 PMID: 17652167 http://www.ncbi.nlm.nih.gov/pubmed/12905466 PMID: 12905466
- IL8 [c10]: symbol s1246; gene; initial 0. http://www.ncbi.nlm.nih.gov/pubmed/18454843 PMID: 18454843 http://www.ncbi.nlm.nih.gov/pubmed/18281366 PMID: 18281366 http://www.ncbi.nlm.nih.gov/pubmed/18205922 PMID: 18205922 http://www.ncbi.nlm.nih.gov/pubmed/17875202 PMID: 17875202 http://www.ncbi.nlm.nih.gov/pubmed/18250114 PMID: 18250114
- IL8 [c10]: symbol s1245; rna; initial 0. http://www.ncbi.nlm.nih.gov/pubmed/18454843 PMID: 18454843 http://www.ncbi.nlm.nih.gov/pubmed/18281366 PMID: 18281366 http://www.ncbi.nlm.nih.gov/pubmed/18205922 PMID: 18205922 http://www.ncbi.nlm.nih.gov/pubmed/17875202 PMID: 17875202 http://www.ncbi.nlm.nih.gov/pubmed/18250114 PMID: 18250114
- IL8 [default]: symbol s266; protein; initial 0. http://www.ncbi.nlm.nih.gov/pubmed/18454843 PMID: 18454843 http://www.ncbi.nlm.nih.gov/pubmed/18281366 PMID: 18281366 http://www.ncbi.nlm.nih.gov/pubmed/18205922 PMID: 18205922 http://www.ncbi.nlm.nih.gov/pubmed/17875202 PMID: 17875202 http://www.ncbi.nlm.nih.gov/pubmed/18250114 PMID: 18250114
- IL8RB: symbol s1242; protein; in Membrane; initial 0. http://www.ncbi.nlm.nih.gov/pubmed/17875202 PMID: 17875202
- ILK: symbol s895; protein; in Membrane; initial 0. http://www.ncbi.nlm.nih.gov/pubmed/17515956 PMID: 17515956
- IQGAP2: symbol s896; protein; in Membrane; initial 0. http://www.ncbi.nlm.nih.gov/pubmed/17134501 PMID: 17134501
- IRAK1 [c10]: symbol s362; rna; initial 0. http://www.ncbi.nlm.nih.gov/pubmed/18452992 PMID: 18452992 http://www.ncbi.nlm.nih.gov/pubmed/17515956 PMID: 17515956
- IRAK1 [c10]: symbol s361; gene; initial 0. http://www.ncbi.nlm.nih.gov/pubmed/18452992 PMID: 18452992 http://www.ncbi.nlm.nih.gov/pubmed/17515956 PMID: 17515956
- IRAK1 (phosphorylated) [Membrane]: symbol s44; protein; initial 0. http://www.ncbi.nlm.nih.gov/pubmed/18452992 PMID: 18452992 http://www.ncbi.nlm.nih.gov/pubmed/17515956 PMID: 17515956
- IRAK1/TRAF6: symbol s23; complex; in Membrane; initial 0. http://www.ncbi.nlm.nih.gov/pubmed/17515956 PMID: 17515956
- IRAK3: symbol s35; protein; in Membrane; initial 0
- IRAK4: symbol s15; protein; in Membrane; initial 0. http://www.ncbi.nlm.nih.gov/pubmed/18452992 PMID: 18452992 http://www.ncbi.nlm.nih.gov/pubmed/19563633 PMID: 19563633
- IRF3 (phosphorylated) [Membrane]: symbol s118; protein; initial 0. http://www.ncbi.nlm.nih.gov/pubmed/18452992 PMID: 18452992 http://www.ncbi.nlm.nih.gov/pubmed/17515956 PMID: 17515956
- IRF3 [Membrane]: symbol s117; protein; initial 0. http://www.ncbi.nlm.nih.gov/pubmed/18452992 PMID: 18452992 http://www.ncbi.nlm.nih.gov/pubmed/17515956 PMID: 17515956
- IRF5: symbol s897; protein; in Membrane; initial 0. http://www.ncbi.nlm.nih.gov/pubmed/17515956 PMID: 17515956
- IRF7 (phosphorylated) [Membrane]: symbol s114; protein; initial 0. http://www.ncbi.nlm.nih.gov/pubmed/18205922 PMID: 18205922
- IRF7 [Membrane]: symbol s113; protein; initial 0. http://www.ncbi.nlm.nih.gov/pubmed/18205922 PMID: 18205922
- ITGAL/ITGB2: symbol s1210; complex; in Membrane; initial 0
- ITGAV: symbol s1075; protein; in Membrane; initial 0. http://www.ncbi.nlm.nih.gov/pubmed/17134501 PMID: 17134501
- Inflammatory cytokine: symbol s67; complex; in c10; initial 0
- Inflammatory cytokines: symbol s119; complex; in c10; initial 0. PMID: 18205922 http://www.ncbi.nlm.nih.gov/pubmed/18205922
- Inhibition of angiogenesis and metastasis: symbol s1013; phenotype; in nucleus; initial 0
- JAK3: symbol s792; protein; in Membrane; initial 0. http://www.ncbi.nlm.nih.gov/pubmed/17665400 PMID: 17665400 http://www.ncbi.nlm.nih.gov/pubmed/17134501 PMID: 17134501
- JUN (phosphorylated) [Membrane]: symbol s5; protein; initial 0. http://www.ncbi.nlm.nih.gov/pubmed/18454843 PMID: 18454843 http://www.ncbi.nlm.nih.gov/pubmed/18452992 PMID: 18452992 http://www.ncbi.nlm.nih.gov/pubmed/19290479 PMID: 19290479
- JUN [Membrane]: symbol s4; protein; initial 0. http://www.ncbi.nlm.nih.gov/pubmed/18454843 PMID: 18454843 http://www.ncbi.nlm.nih.gov/pubmed/18452992 PMID: 18452992 http://www.ncbi.nlm.nih.gov/pubmed/18388148 PMID: 18388148 http://www.ncbi.nlm.nih.gov/pubmed/19290479 PMID: 19290479